Disease: Adermatoglyphia
KEGG disease H02295
Category: Congenital malformation

Adermatoglyphia (ADERM) is a rare autosomal dominant condition characterized by lack of palmoplantar epidermal ridges. Mutations in SMARCAD1 was identified in patients. It seems that haploinsufficiency for the skin-specific isoform of SMARCAD1 directly or indirectly perturbs the expression of important signalling pathways associated with epidermal differentiation.

[Genes]
  SMARCAD1 (SNF2 related chromatin remodeling ATPase with DExD box 1)

[Pathways]
  Signaling pathways regulating pluripotency of stem cells (hsa04550)

[Classification]
  Human diseases in ICD-11 classification > 20 Developmental anomalies > Structural developmental anomalies primarily affecting one body system > Structural developmental anomalies of the skin > LC7Y  Other specified structural developmental anomalies of the skin

[Cross-references]
  ICD-11: LC7Y
  MeSH: C565010
  OMIM: 136000

[References]
  Nousbeck J et al. A mutation in a skin-specific isoform of SMARCAD1 causes autosomal-dominant adermatoglyphia. Am J Hum Genet 89:302-7 (2011) doi:10.1016/j.ajhg.2011.07.004
  Nousbeck J et al. Mutations in SMARCAD1 cause autosomal dominant adermatoglyphia and perturb the expression of epidermal differentiation-associated genes. Br J Dermatol 171:1521-4 (2014) doi:10.1111/bjd.13176
